Pathway figure: Ecological, metabolic, taxonomic, and biotechnological framework of autochthonous D-xylose-fermenting yeasts
Paper: Biotechnological applications of D-xylose-fermenting autochthonous yeasts in lignocellulosic biorefineries. Demitreo Duarte Machado, et al. Biotechnol Biofuels Bioprod. 2026;19(NA). PMC13270690, F1

Caption: Ecological, metabolic, taxonomic, and biotechnological framework of autochthonous D-xylose-fermenting yeasts. A Natural reservoirs of pentose-fermenting yeasts include lignocellulose-rich environments such as decaying wood, agricultural soils with plant residues, insect-associated substrates, and forest litter, where selective pressures favor yeasts adapted to D-xylose metabolism and inhibitor tolerance. B Metabolic diversity among these yeasts involves specialized D-xylose transport systems and intracellular pentose-phosphate pathway fluxes enabling ethanol and other metabolite production, with some species also secreting lignocellulose-degrading enzymes and co-fermenting pentoses. C Molecular taxonomy based on D1/D2 and ITS regions clarifies relationships among key genera such as Spathaspora, Scheffersomyces, Candida, and Meyerozyma, revealing cryptic diversity and refined phylogenetic boundaries. D Biotechnological exploitation follows a workflow integrating ecological prospecting, molecular/phylogenomic classification, strain improvement, and industrial bioprocess development for lignocellulosic biorefineries
